MNXR204800: reaction in the MetaNetX namespace

Reaction: NADH + acetyl-CoA + FADH2 + (3E,6E)-dodecadienoyl-CoA(4-) + 3 H(+) = FAD + (5E,8E)-tetradecadienoyl-CoA(4-) + CoA + NAD(+) + H2O
Mass and charge balanced.
Compounds:
- NADH (MNXM10; chebi:57945), C21H27N7O14P2, charge -2, SMILES NC(=O)C1=CN([C@@H]2O[C@H](COP(=O)([O-])OP(=O)([O-])OC[C@H]3O[C@@H](N4C=NC5=C4N=CN=C5N)[C@H](O)[C@@H]3O)[C@@H](O)[C@H]2O)C=CC1
- acetyl-CoA (MNXM1104266; chebi:57288), C23H34N7O17P3S, charge -4, SMILES CC(=O)SCCNC(=O)CCNC(=O)[C@H](O)C(C)(C)COP(=O)([O-])OP(=O)([O-])OC[C@H]1O[C@@H](N2C=NC3=C2N=CN=C3N)[C@H](O)[C@@H]1OP(=O)([O-])[O-]
- FADH2 (MNXM1105762; chebi:58307), C27H33N9O15P2, charge -2, SMILES CC1=CC2=C(C=C1C)N(C[C@H](O)[C@H](O)[C@H](O)COP(=O)([O-])OP(=O)([O-])OC[C@H]1O[C@@H](N3C=NC4=C3N=CN=C4N)[C@H](O)[C@@H]1O)C1=C(N2)C(=O)NC(=O)N1
- (3E,6E)-dodecadienoyl-CoA(4-) (MNXM1413208; chebi:234145), C33H50N7O17P3S, charge -4, SMILES CCCCC/C=C/C/C=C/CC(=O)SCCNC(=O)CCNC(=O)[C@H](O)C(C)(C)COP(=O)([O-])OP(=O)([O-])OC[C@H]1O[C@@H](N2C=NC3=C2N=CN=C3N)[C@H](O)[C@@H]1OP(=O)([O-])[O-]
- H(+) (MNXM1; mnx:PROTON), H, charge 1, SMILES [H+]
- FAD (MNXM1364149; chebi:57692), C27H33N9O15P2, charge 0, SMILES CC1=CC2=C(C=C1C)N(C[C@H](O)[C@H](O)[C@H](O)COP(=O)(O)OP(=O)(O)OC[C@H]1O[C@@H](N3C=NC4=C3N=CN=C4N)[C@H](O)[C@@H]1O)C1=NC(=O)NC(=O)C1=N2
- (5E,8E)-tetradecadienoyl-CoA(4-) (MNXM1413209; chebi:234146), C35H54N7O17P3S, charge -4, SMILES CCCCC/C=C/C/C=C/CCCC(=O)SCCNC(=O)CCNC(=O)[C@H](O)C(C)(C)COP(=O)([O-])OP(=O)([O-])OC[C@H]1O[C@@H](N2C=NC3=C2N=CN=C3N)[C@H](O)[C@@H]1OP(=O)([O-])[O-]
- CoA (MNXM727276; chebi:57287), C21H32N7O16P3S, charge -4, SMILES CC(C)(COP(=O)([O-])OP(=O)([O-])OC[C@H]1O[C@@H](N2C=NC3=C2N=CN=C3N)[C@H](O)[C@@H]1OP(=O)([O-])[O-])[C@@H](O)C(=O)NCCC(=O)NCCS
- NAD(+) (MNXM8; chebi:57540), C21H26N7O14P2, charge -1, SMILES NC(=O)C1=CC=C[N+]([C@@H]2O[C@H](COP(=O)([O-])OP(=O)([O-])OC[C@H]3O[C@@H](N4C=NC5=C4N=CN=C5N)[C@H](O)[C@@H]3O)[C@@H](O)[C@H]2O)=C1
- H2O (WATER; mnx:WATER), H2O, charge 0, SMILES [H]O[H]

The same reaction in each source database:
- VMH FAOXTC142TC122m: Water + Nicotinamide adenine dinucleotide + Coenzyme A + Flavin adenine dinucleotide oxidized + trans5,8tetradecadienoylcoa => h + Nicotinamide adenine dinucleotide - reduced + Acetyl-CoA + Flavin adenine dinucleotide reduced + trans3,6dodecadienoylcoa
